Possible Homo sapiens genes, matched automatically to the figure's text: BMI1, TWIST1, CDH1, EZH2

Caption: A schematic diagram of exosomal miR-128-3p based signaling pathway in CRC treatment. In oxaliplatin-resistant CRC cells, exosomal miR-128-3p derived from FHC-128 cells reverse oxaliplatin resistance by competitively binding Bmi1 and MRP5, leading to the increased expression of E-cadherin (suppress EMT phenotype) and reduced the oxaliplatin efflux
Paper: Exosome-transmitted miR-128-3p increase chemosensitivity of oxaliplatin-resistant colorectal cancer. Tong Liu, et al. Mol Cancer. 2019;18:43. PMC6423768, F7
Pathway figure: A schematic diagram of exosomal miR-128-3p based signaling pathway in CRC treatment
